Organism: Homo sapiens

Ligands in cell-cell communication lists:
BDNF (Neurotrophic factor BDNF precursor form): listed by CellTalkDB, HPMR (via LIANA), LIANA consensus, OmniPath ligrecextra; stimulation; PMID 10764727, 7644540
NTF4 (Neurotrophin-4): listed by CellTalkDB, LIANA consensus, OmniPath ligrecextra, connectomeDB2020; secreted ligand; stimulation; PMID 7679912
NGF (Beta-nerve growth factor): listed by CellTalkDB, LIANA consensus, OmniPath ligrecextra; PMID 32196115

Receptor: BEX3
Protein name: Protein BEX3